Reaction: S-adenosyl-L-homocysteine + beta-Bixin + H(+) = S-adenosyl-L-methionine + Norbixin
Mass and charge balanced.
Compounds:
- S-adenosyl-L-homocysteine (MNXM1102167; chebi:57856), C14H20N6O5S, charge 0, SMILES NC1=NC=NC2=C1N=CN2[C@@H]1O[C@H](CSCC[C@H]([NH3+])C(=O)[O-])[C@@H](O)[C@H]1O
- beta-Bixin (MNXM1107696; chebi:175964), C25H30O4, charge 0, SMILES COC(=O)/C=C/C(C)=C/C=C/C(C)=C/C=C/C=C(C)/C=C/C=C(C)/C=C/C(=O)O
- H(+) (MNXM1; mnx:PROTON), H, charge 1, SMILES [H+]
- S-adenosyl-L-methionine (MNXM1363767; chebi:59789), C15H23N6O5S, charge 1, SMILES C[S+](CC[C@H]([NH3+])C(=O)[O-])C[C@H]1O[C@@H](N2C=NC3=C2N=CN=C3N)[C@H](O)[C@@H]1O
- Norbixin (MNXM727519; chebi:7623), C24H28O4, charge 0, SMILES CC(/C=C/C=C(C)/C=C/C(=O)O)=C\C=C\C=C(C)\C=C\C=C(C)\C=C\C(=O)O

The same reaction in each source database:
- MetaCyc: S-adenosyl-L-methionine + norbixin => bixin + S-adenosyl-L-homocysteine
- ModelSEED: S-Adenosyl-L-methionine + Norbixin = S-Adenosyl-homocysteine + Bixin

Names: RXN-8238.c
EC numbers: 2.1.1; 2.1.1.-
Source identifiers: MetaCyc RXN-8238, ModelSEED rxn24716
MetaNetX MNXR122196
